2,3-Epoxymenaquinone
KEGG compound C20265
Also called: Vitamin K2 2,3-epoxide

[Properties]
  Formula: C16H16O3(C5H8)n

[Reactions]
  2,3-Epoxymenaquinone + Gla protein + H2O <=> Menaquinol + Gla protein precursor + CO2 + Oxygen (R09991, EC 4.1.1.90)
  2,3-Epoxymenaquinone + Dithiothreitol <=> Menaquinone + Oxidized dithiothreitol + H2O (R09992, EC 1.17.4.4)

[Pathways]
  Ubiquinone and other terpenoid-quinone biosynthesis (map00130)
  Metabolic pathways (map01100)
  Biosynthesis of secondary metabolites (map01110)
  Biosynthesis of cofactors (map01240)

[Classification]
  Lipids > PR  Prenol lipids > PR02 Quinones and hydroquinones > PR0201 Ubiquinones
  Lipids > PR  Prenol lipids > PR02 Quinones and hydroquinones > PR0203 Vitamin K

[Cross-references]
  PubChem: 163312005
  ChEBI: 138846
